Kaempferol: A potential agent in the prevention of colorectal cancer
Kaempferol: A potential agent in the prevention of colorectal cancer. Hamid Reza Nejabati, et al. Physiol Rep. 2022 Oct;10(20):e15488. PMC9579739, F1

Biosynthetic pathway of Kaempferol.
